Relations of Homo sapiens RNU5B-1 in Comparative Toxicogenomics Database, through Pathway Commons

RNU5B-1 is affected by Lactic Acid [PMID 30851411]; doxorubicin [PMID 29803840]; potassium chromate [PMID 22714537].